Organism: Ralstonia pickettii (strain 12J)

Member: Phosphate acyltransferase, gene plsX (Rpic_0914), UniProt B2U967, EC 2.3.1.274
  a fatty acyl-[ACP] + phosphate = an acyl phosphate + holo-[ACP] [RHEA:42292]
  Location: Cytoplasm
  Function: Catalyzes the reversible formation of acyl-phosphate (acyl-PO(4)) from acyl-[acyl-carrier-protein] (acyl-ACP). This enzyme utilizes acyl-ACP as fatty acyl donor, but not acyl-CoA.
  Evidence for the pathway: by sequence model
Member: Glycerol-3-phosphate acyltransferase, gene plsY (Rpic_2823), UniProt B2UB97, EC 2.3.1.275
  an acyl phosphate + sn-glycerol 3-phosphate = a 1-acyl-sn-glycero-3-phosphate + phosphate [RHEA:34075]
  Location: Cell inner membrane; Multi-pass membrane protein
  Evidence for the pathway: by sequence model

Pathway: phospholipid metabolism (lipid metabolism) in Ralstonia pickettii (strain 12J).
